Relations of Homo sapiens RBMXL1 in Comparative Toxicogenomics Database, through Pathway Commons
This database curates links between chemicals and genes. Its gene-to-gene pairs are inferred by rule, often only because both genes are linked to the same chemical, so the cited papers may not show a direct effect.

RBMXL1 has its state changed by OGA.
RBMXL1 is affected by FR900359 [PMID 37730182]; aflatoxin B1 [PMID 27153756]; aristolochic acid A [PMID 33212167]; benzo[a]pyrene [PMID 27901495]; calcitriol [PMID 21592394]; cyclosporin A [PMID 25562108]; doxorubicin [PMID 29803840]; enzyme inhibitor [PMID 23301498]; ivermectin [PMID 32959892]; ribonucleotide; sunitinib [PMID 31533062]; testosterone [PMID 21592394]; valproic acid [PMID 25979313].